# FixJ regulon

Organism: Rhodopseudomonas palustris CGA009
Source: RegPrecise 3
Regulator type: Transcription factor
Regulation mode: activator
Size: 1 genes in 1 operons
Method: comparative genomics reconstruction; positions are relative to the first gene's start codon

Regulated operons:
- fixK. Sites: CTACGTAGACCTACTTAG at -105 (score 5.1); TTAGGGGAACCCACTTAA at -91 (score 4.7). Genes: fixK (RPA4250): Nitrogen fixation and oxygen response transcriptional regulator FixK, Crp family.

Biological process: Oxidative stress response
Effector: Oxygen
Regulator family: LuxR
Regulator locus tag: RPA4247
Regulog: FixJ - Rhizobiales
